Pecr (MGI:MGI:2148199)
GO-CAM causal activity model. Organism: Mus musculus.

Annotated activities:
- Pecr acts causally upstream of or within fatty acid elongation [sequence alignment: PMID 10811639]
- Pecr has trans-2-enoyl-CoA reductase (NADPH) activity [sequence alignment: PMID 10811639]
Other statements:
- Pecr (located in mitochondrion (part of brain)) [high throughput direct assay: PMID 14651853]
- Pecr (located in mitochondrion (part of heart)) [high throughput direct assay: PMID 14651853]
- Pecr (located in mitochondrion (part of liver)) [high throughput direct assay: PMID 14651853]
- Pecr (located in mitochondrion (part of metanephros)) [high throughput direct assay: PMID 14651853]
- Pecr (located in peroxisome) [sequence alignment: PMID 10811639]